slc39a9 (ZFIN:ZDB-GENE-060314-3)
Organism: Danio rerio
Type: Gene Ontology causal activity model

Annotated activities:
- slc39a9 acts causally upstream of or within zinc ion transport [PMID 16500426]
- slc39a9 has zinc ion transmembrane transporter activity [PMID 16500426]